phoxim
Homo sapiens, Comparative Toxicogenomics Database, MeSH C003135

Phoxim metabolite results in decreased activity of protein:
- ACHE (PMID 33844597)

Phoxim results in decreased activity of protein:
- ACHE (PMID 33844597)

Phoxim affects the expression of protein:
- ARL6IP5 (PMID 15799245)

Phoxim binds to protein:
- ESR1 (PMID 33872936)

Phoxim metabolite affects the activity of protein:
- TP53 (PMID 35435491)

Interactions in context:
- phoxim inhibits the reaction [[6-fluorotestosterone co-treated with Norgestrel] binds to and results in increased activity of AR protein] (PMID 33049310)
- phoxim binds to and results in increased activity of ESR1 protein (PMID 33049310)
- phoxim binds to and results in increased activity of NR1I2 protein (PMID 33049310)
- phoxim binds to and results in increased activity of PPARG protein (PMID 33049310)
- phoxim binds to and results in decreased activity of THRA protein (PMID 33049310)
